Alveolar collapse leads to Reduced tidal volume
Key event relationship 1974, AOP-Wiki
Upstream event: Alveolar collapse
Downstream event: Reduced tidal volume

Part of:
- Lung surfactant function inhibition leading to decreased lung function (AOP 302)